HUA1 (SGD:S000003500)
Organism: Saccharomyces cerevisiae S288C
Type: Gene Ontology causal activity model

Annotated activities:
- HUA1 has no recorded biological process [GO_REF:0000015]
- HUA1 has no recorded molecular function [GO_REF:0000015]
Other statements:
- HUA1 (located in cytoplasm) [PMID 11489916]